heme oxygenase (biliverdin-producing)
Rhea reaction RHEA:21764

Enzyme classification: EC 1.14.14.18, heme oxygenase (biliverdin-producing)
Equation: heme b + 3 reduced [NADPH--hemoprotein reductase] + 3 O2 = biliverdin IXalpha + CO + Fe(2+) + 3 oxidized [NADPH--hemoprotein reductase] + 3 H2O + H(+)
Left side:
- heme b [ferroheme b(2−)]: CHEBI:60344; formula C34H30FeN4O4, charge -2; SMILES C=CC1=C(C)C2=Cc3c(C=C)c(C)c4n3[Fe-2]35n6c(c(C)c(CCC(=O)[O-])c6=CC6=[N+]3C(=C4)C(C)=C6CCC(=O)[O-])=CC1=[N+]25
- 3 x reduced [NADPH--hemoprotein reductase]: GENERIC:11964; reactive part FMNH2 (CHEBI:57618)
- 3 x O2 [dioxygen]: CHEBI:15379; formula O2, charge 0; SMILES O=O
Right side:
- biliverdin IXalpha [biliverdin(2−)]: CHEBI:57991; formula C33H32N4O6, charge -2; SMILES C=CC1=C(C)/C(=C/C2=N/C(=C\c3[nH]c(/C=C4\NC(=O)C(C)=C4C=C)c(C)c3CCC(=O)[O-])C(CCC(=O)[O-])=C2C)NC1=O
- CO [carbon monoxide]: CHEBI:17245; formula CO, charge 0; SMILES [C-]#[O+]
- Fe(2+) [iron(2+)]: CHEBI:29033; formula Fe, charge 2; SMILES [Fe+2]
- H(+) [hydron]: CHEBI:15378; formula H, charge 1; SMILES [H+]
- 3 x oxidized [NADPH--hemoprotein reductase]: GENERIC:11965; reactive part FMN (CHEBI:58210)
- 3 x H2O [water]: CHEBI:15377; formula H2O, charge 0; SMILES O
Reaction SMILES (left to right): C=CC1=C(C)/C2=C/C3=C(C=C)C(C)=C4/C=C5/C(C)=C(CCC(=O)[O-])C6=[N+]5[Fe-2]5(N43)N3C(=C6)C(CCC(=O)[O-])=C(C)/C3=C/C1=[N+]25.CC1=C(C)C=C2C(=C1)NC1=C(NC(=O)NC1=O)N2C[C@H](O)[C@H](O)[C@H](O)COP(=O)([O-])[O-].CC1=C(C)C=C2C(=C1)NC1=C(NC(=O)NC1=O)N2C[C@H](O)[C@H](O)[C@H](O)COP(=O)([O-])[O-].CC1=C(C)C=C2C(=C1)NC1=C(NC(=O)NC1=O)N2C[C@H](O)[C@H](O)[C@H](O)COP(=O)([O-])[O-].O=O.O=O.O=O>>C=CC1=C(C)/C(=C/C2=N/C(=C\C3=C(CCC(=O)[O-])C(C)=C(/C=C4\NC(=O)C(C)=C4C=C)N3)C(CCC(=O)[O-])=C2C)NC1=O.[C-]#[O+].[Fe+2].CC1=C(C)C=C2C(=C1)/N=C1/C(=O)[N-]C(=O)N=C1N2C[C@H](O)[C@H](O)[C@H](O)COP(=O)([O-])[O-].CC1=C(C)C=C2C(=C1)/N=C1/C(=O)[N-]C(=O)N=C1N2C[C@H](O)[C@H](O)[C@H](O)COP(=O)([O-])[O-].CC1=C(C)C=C2C(=C1)/N=C1/C(=O)[N-]C(=O)N=C1N2C[C@H](O)[C@H](O)[C@H](O)COP(=O)([O-])[O-].[H]O[H].[H]O[H].[H]O[H].[H+]
Status: approved, chemically balanced.
Gene Ontology function: GO:0004392 heme oxygenase (decyclizing) activity
Cross-references: MetaCyc HEME-OXYGENASE-DECYCLIZING-RXN; KEGG R00311

Enzymes curated in Swiss-Prot (54 proteins, 46 organisms):
- Arabidopsis thaliana (Mouse-ear cress): HO1, Heme oxygenase 1, chloroplastic (O48782; experimental; PMID:10072395, PMID:12481078); HO3, Heme oxygenase 3, chloroplastic (Q9C9L4; by similarity); HO4, Heme oxygenase 4, chloroplastic (Q9LQC0; by similarity)
- Bacillus anthracis: isdG, Heme-degrading monooxygenase (Q81L50; experimental; PMID:16428411)
- Bos taurus (Bovine): HMOX1, Heme oxygenase 1 (Q5E9F2; physiological direction left-to-right; experimental; PMID:6806282)
- Gallus gallus (Chicken): HMOX1, Heme oxygenase 1 (P14791; physiological direction left-to-right; experimental; PMID:1996964, PMID:2158889)
- Homo sapiens (Human): HMOX1, Heme oxygenase 1 (P09601; physiological direction left-to-right; experimental; PMID:11121422, PMID:19556236, PMID:7703255); HMOX2, Heme oxygenase 2 (P30519; physiological direction left-to-right; experimental; PMID:1575508, PMID:7890772)
- Lotus japonicus (Lotus corniculatus var. japonicus): HO1, Heme oxygenase 1, chloroplastic (I3SL57; physiological direction left-to-right; experimental; PMID:37329247)
- Methylovulum psychrotolerans: ho, Heme oxygenase (A0A2S5CRW1; experimental; PMID:37071675)
- Rattus norvegicus (Rat): Hmox3, Putative heme oxygenase 3 (O70453; by similarity); Hmox1, Heme oxygenase 1 (P06762; physiological direction left-to-right; experimental; PMID:1575508, PMID:1935972, PMID:3865203); Hmox2, Heme oxygenase 2 (P23711; physiological direction left-to-right; experimental; PMID:1575508, PMID:2185251)
- Sus scrofa (Pig): HMOX1, Heme oxygenase 1 (P32394; physiological direction left-to-right; experimental; PMID:96115)
- Synechocystis sp. (strain ATCC 27184 / PCC 6803 / Kazusa): ho1, Heme oxygenase 1 (P72849; experimental; PMID:9744099, PMID:22992734); ho2, Heme oxygenase 2 (P74133; experimental; PMID:15691334)
- Bacillus anthracis (strain A0248): isdG, Heme-degrading monooxygenase (C3PAD1; by sequence model)
- Bacillus anthracis (strain CDC 684 / NRRL 3495): isdG, Heme-degrading monooxygenase (C3L7Z8; by sequence model)
- Bacillus cereus (strain 03BB102): isdG, Heme-degrading monooxygenase (C1ETY1; by sequence model)
- Bacillus cereus (strain AH187): isdG, Heme-degrading monooxygenase (B7HRI4; by sequence model)
- Bacillus cereus (strain AH820): isdG, Heme-degrading monooxygenase (B7JR48; by sequence model)
- Bacillus cereus (strain ATCC 10987 / NRS 248): isdG, Heme-degrading monooxygenase (Q72ZK2; by sequence model)
- Bacillus cereus (strain ATCC 14579 / DSM 31 / CCUG 7414 / JCM 2152 / NBRC 15305 / NCIMB 9373 / NCTC 2599 / NRRL B-3711): isdG, Heme-degrading monooxygenase (Q812Q3; by sequence model)
- Bacillus cereus (strain B4264): isdG, Heme-degrading monooxygenase (B7HF56; by sequence model)
- Bacillus cereus (strain G9842): isdG, Heme-degrading monooxygenase (B7IJU1; by sequence model)
- Bacillus cereus (strain Q1): isdG, Heme-degrading monooxygenase (B9J044; by sequence model)
- Bacillus cereus (strain ZK / E33L): isdG, Heme-degrading monooxygenase (Q633Q1; by sequence model)
- Bacillus mycoides (strain KBAB4) (Bacillus weihenstephanensis): isdG, Heme-degrading monooxygenase (A9VJK2; by sequence model)
- Bacillus subtilis (strain 168): hmoA, Heme-degrading monooxygenase HmoA (O31534; by similarity); hmoB, Heme-degrading monooxygenase HmoB (P38049; by similarity)
- Bacillus thuringiensis (strain Al Hakam): isdG, Heme-degrading monooxygenase (A0RJE3; by sequence model)
- Bacillus thuringiensis subsp. konkukian (strain 97-27): isdG, Heme-degrading monooxygenase (Q6HCY5; by sequence model)
- Corynebacterium diphtheriae (strain ATCC 700971 / NCTC 13129 / Biotype gravis): hmuO, Heme oxygenase (P71119; by similarity)
- Guillardia theta (Cryptophyte) (Cryptomonas phi): ho, Heme oxygenase (O78497; curator inference; PMID:25096577)
- Halalkalibacterium halodurans (strain ATCC BAA-125 / DSM 18197 / FERM 7344 / JCM 9153 / C-125) (Bacillus halodurans): isdG, Heme-degrading monooxygenase (Q9K7R6; by sequence model)
- Listeria innocua serovar 6a (strain ATCC BAA-680 / CLIP 11262): isdG, Heme-degrading monooxygenase (Q7AP29; by sequence model)
- Listeria monocytogenes serotype 4a (strain HCC23): isdG, Heme-degrading monooxygenase (B8DCJ3; by sequence model)
- Listeria monocytogenes serotype 4b (strain CLIP80459): isdG, Heme-degrading monooxygenase (C1KZZ5; by sequence model)
- Listeria monocytogenes serotype 4b (strain F2365): isdG, Heme-degrading monooxygenase (Q723G7; by sequence model)
- Listeria monocytogenes serovar 1/2a (strain ATCC BAA-679 / EGD-e): isdG, Heme-degrading monooxygenase (Q92EH3; by sequence model)
- Listeria welshimeri serovar 6b (strain ATCC 35897 / DSM 20650 / CCUG 15529 / CIP 8149 / NCTC 11857 / SLCC 5334 / V8): isdG, Heme-degrading monooxygenase (A0AFT8; by sequence model)
- Macaca fascicularis (Crab-eating macaque) (Cynomolgus monkey): HMOX2, Heme oxygenase 2 (Q2PG53; by similarity)
- Mus musculus (Mouse): Hmox2, Heme oxygenase 2 (O70252; physiological direction left-to-right; by similarity); Hmox1, Heme oxygenase 1 (P14901; physiological direction left-to-right; by similarity)
- Nostoc sp. (strain PCC 7120 / SAG 25.82 / UTEX 2576): ho, Heme oxygenase (Q8YVS7; curator inference; PMID:16452471)
- Oryctolagus cuniculus (Rabbit): HMOX2, Heme oxygenase 2 (P43242; by similarity)
- Oryza sativa subsp. japonica (Rice): HO1, Heme oxygenase 1, chloroplastic (Q69XJ4; by similarity)
- Pongo abelii (Sumatran orangutan) (Pongo pygmaeus abelii): HMOX1, Heme oxygenase 1 (Q5R7E3; physiological direction left-to-right; by similarity)
- Porphyra purpurea (Red seaweed) (Ulva purpurea): pbsA, Heme oxygenase (P51271; by similarity)
- Pyropia yezoensis (Susabi-nori) (Porphyra yezoensis): pbsA, Heme oxygenase (Q1XDL5; by similarity)
- Rhodella violacea (Red alga): pbsA, Heme oxygenase (O19998; by similarity)
- Shouchella clausii (strain KSM-K16) (Alkalihalobacillus clausii): isdG, Heme-degrading monooxygenase (Q5WCF2; by sequence model)
- Takifugu rubripes (Japanese pufferfish) (Fugu rubripes): hmox, Heme oxygenase (O73688; by similarity)
- Xanthomonas campestris pv. campestris (strain 8004): bphO, Heme oxygenase (A0A0H2XEA6; by similarity)

Literature: PMID:19917297, PMID:10072395, PMID:12481078, PMID:12500973, PMID:16428411
